Methyl Methanesulfonate (part 1 of 2)
Danio rerio, Comparative Toxicogenomics Database, MeSH D008741

Methyl Methanesulfonate results in increased expression of mRNA:
- aamp, aar2, aasdhppt, aatf, abcb10, abcb6a, abcb9, abcc2, abcc4, abcc9, abcd3b, abcf1, abcf2a, abcf3, abcg8, abhd17ab, abhd2a, abhd6b, abhd8b, abitram, ablim2, abraxas1, abt1, acbd3, acbd5a, acin1b, ackr5, aco1, acod1, acot9.1, acp6, acta1a, acta1b, actb2, actr3, acy1, acy3.1, mapda, adamts13, adat1, adck2, adcy2a, adgre10, adgrg1, adh8b, adi1, adprhl1, adprm, adra2a, afap1l1b, afg1la, afg2b, aftphb, agbl2, agk, ago3b, agps, ahr1b, ahrrb, aifm1, aifm2, aimp1a, aimp2, aire, ak7a, akap1b, aktip, alas1, aldh1l2, aldocb, alg11, alg3, alkbh1, alkbh4, alkbh8, allc, alox5a, alox5b.2, alox5b.3, amh, amotl2a, amotl2b, ampd1, anapc13, and1, angel1, angpt2a, ankar, ankmy2a, ankra2, ankrd13b, ankrd1b, ankrd34bb, anks4b, ano8a, anpeplb, ap1g2, ap1m2, ap3s2, ap4b1, ap4m1, apeh1, apex2, api5, apip, aplnr2, aplnrb, apobb.2, aprt, aptx, arg2, arhgdig, arhgef3l, arid4b, arl13a, arl6ip5a, armc7, arpc5la, arpc5lb, asb13b, asb14b, asb16, asb4, ascc2, ascl1a, asmtl, atf3, atf5a, atf7ip, atg4da, atg9b, atl1, atoh8, atp1a1a.4, atp1a1a.5, atp1b1a, atp1b4, atp2b1a, atp5f1e, atp5if1b, atp5mf, atp5pf, atp6ap1a, atp6v0a2b, atp6v0b, atp6v0ca, atp6v0d1, atp6v1b2b, atp6v1f, atp7a (PMID 26011545)
- atp8b1, atpaf2, atpsckmt, atxn2, atxn2l, atxn7l3a, aurkaip1, axdnd1, b3galnt2, b3gnt2a, b3gnt2l, b4galt7, b4gat1, baalcb, bach1b, bag1, barhl1a, bbln, bbs12, bcar1, bcas2, bcat1, bckdhbl, bcl10, bcl11ba, bcl2l13, bco2b, bcs1l, bdh2, bet1l, bhlhe41, bin2b, blmh, bloc1s3, bltp3a, bmf2, bmp10, bmp8a, bms1, bpgm, brap, brd2a, brd9, brf1a, brf2, btaf1, btbd9, btg2, btr32, bud23, bysl, c1d, c1qbp, c1qtnf6b, c2cd2l, cables2a, cabp4, cacna2d4b, cactin, cacybp, cad, calcoco2, cald1b, camk1ga, camk2a, camkvl, cand1, capga, caprin1b, caprin2, caps2, carmil3, cavin4a, cbll1, cbln8, cbr1l, cbsa, dnaaf19, ccdc126, ccdc149a, ccdc149b, ccdc180, ccdc191, ccdc25, ccdc28a, ccdc28b, ccdc32, ccdc51, ccdc59, ccdc80l1, ccdc88aa, ccdc9, ccl19b, ccn1, ccna1, ccnd2a, ccng2, ccnh, ccnl1b, ccnt1, ccr10, cct3, cct4, cct5, cct6a, cct7, cct8, cd4-1, cd79a, cd83, cdc123, cdc5l, cdca4, cdca9, cdh5, cdk12, cdk21, cdk5r1b, cdk5r2b, cdk7, cdk8, cdkn2, cdkn2aip, xtbd1, cdnf, cds1, cdv3, cebpz, celf3a, celsr1b, cep126, cep43, cetp, cfap184, cfap251, cfap73, cgrrf1, chchd10, chchd2, chchd3b, chchd4a, chchd4b, chd7, chgb, chia.4, chmp2a, chordc1a, chordc1b, chrna5, chs1 (PMID 26011545)
- ciapin1, ciarta, cideb, cilp, cited1, clcnk, cldn3c, cldni, clk2b, cln3, clp1, clpp, clpxa, clstn3, ift38, cluha, cmbl, cmc2, cnbpb, cnih2, cnksr2b, cnn2, cnnm2a, cnot10, cnot4a, cnot7, cnpy4, cnrip1a, coa7, cog4, cog7, cog8, coil, col17a1b, col4a5, col4a6, col6a4a, col9a2, comta, copg2, cops5, cops7a, sst6.1, cox11, cox15, cox17, cox5aa, cox6c, cox7a2a, cpa1, cpa4, cpeb1a, cplx4a, cplx4b, cpt1ab, crcp, crema, crlf1b, crls1, cry5, cryba1l2, crybb1l2, crybb3, cry-dash, crygm4, crygs2, crygs3, crym, csdc2a, csnk1db, csrnp1b, csrnp2, cstf3, cthl, ctps1a, ctr9, ctu1, ctu2, cul1b, cwf19l2, cxxc1b, cyb561d2, cyc1, cycsb, cyp17a1, cyp1d1, cyp26a1, cyp27a1.2, cyp27b1, cyp2p6, cyp3c2, cyp3c3, cyp3c4, cyp46a1.1, cyp4v2a, dab2, dars1, dazap1, dbpb, dbr1, dcaf13, dcaf8, dcdc2b, dclk1a, dclre1c, dcph1, dcst1, dcun1d2b, ddb2, ddit3, ddr2b, ddx1, ddx10, ddx18, ddx19b, ddx21, ddx27, ddx28, ddx31, ddx49, ddx5, ddx51, ddx55, ddx56, deaf1, dedd2, dennd2da, dennd6b, denr, desi1b, dgcr2, dglucy, dhdh.1, dhodh, dhps, dhx16, dhx29, dhx30, dhx33, dhx37, dhx8, dhx9, dido1, dis3, dlgap2a, dlst, dlx2b, dmap1, dmbx1a, dmrta2 (PMID 26011545)
- dnah12, dnaja1, dnaja3a, dnajb13, dnajb1b, dnajb2, dnajc2, dnajc25, dnajc30b, dnajc5ga, dnal1, dnali1, dnd1, dner, dnlz, dnttip2, dock8, dohh, dph2, dph3, drc10, drc5, drd2a, drd3, dre-mir-22a, drg2, dscamb, dtd1, dtd2, dtx2, dus1l, dus2, dus4l, dusp11, dusp12, dusp23a, dusp28, DYNC1I1, ebna1bp2, ebpl, ecsit, edem3, edf1, eef1a2, eef1akmt1, eef1e1, eef1g, eef2a.1, eef2kmt, eefsec, efhc1, eftud2, ehd4, eif1ad, eif2b1, eif2b2, eif2b3, eif2b5, eif2d, eif2s1a, eif2s3, eif3c, eif3d, eif3f, eif3i, eif3ja, eif3jb, eif4a1a, eif4a2, eif4bb, eif4e1c, eif4e2rs1, eif4ebp1, eif4ebp3, eif4ebp3l, eif4g1a, eif5b, eif6, elac1, elac2, elmo2, elmod1, eloca, elp2, elp3, elp4, elp5, elp6, emb, emc10, emc4, emc6, emc9, emg1, EMP1, emx2, emx3, enc3, endog, enkur, enpp2, entpd2a.1, epas1a, epb41l4a, epha2a, epoa, eps8l2, erbb4a, ercc4, ercc6, ercc6l2, ercc8, erfl1, eri1, esf1, espnlb, esr1, esrra, etnk1, eve1, evpla, exosc10, exosc2, exosc5, exosc6, exosc8, exosc9, fahd1, faimb, fam113, fam117ab, fam117ba, fam131aa, fam149b1, fam151a, fam151b, fam161a, fam161b, fam162a, fam185a, mims1a, mims1b, fam222bb, fam50a, fam78ab, tslig3a, farsb, fastk, fastkd1, fastkd2 (PMID 26011545)
- faxdc2, fbl, fblim1, fbln5, fbp1a, fbp1b, fbxl2, fbxl3l, fbxo28, fbxo30a, fbxo38, fbxo45, fdx1, fdxacb1, fgf18b, fgl2a, fitm2, flnbb, flt3, flvcr1, flvcr2b, fntb, foxa3, foxb1b, foxc1a, foxd1, foxd5, foxe3, foxg1c, foxp1a, frem3, frg1, frmd7, frmpd3, ftr16, ftr23, ftr51, ftr58, ftr79, ftr82, ftsj1, fxr2, g3bp1, g6pc1a.1, g6pc1a.2, g6pd, gabarapb, gabbr2, gabpb1, gabpb2a, gadd45aa, gadd45bb, gal3st1a, gal3st1b, gar1, gars1, gas5, gata1b, gatad2ab, gba2, gbp, gcdha, gclc, gclm, gcm2, gda, gdf9, gdpd3a, gemin2, gemin4, gemin5, gemin7, get1, gfer, gfi1aa, gfm1, gid8a, gja11, gja13.2, gja8a, gjb10, gjb7, gjb8, glb1, gle1, glsl, glt8d1, glyctk, gmnc, gmpr, gmps, gna15.1, gnat1, gnb5b, gnl3, gnl3l, gnptg, got2b, gpat4, gpatch4, gpd1b, gpha2, gpkow, gpn3, gpr137ba, gpr17, gpr176, gpr25, gpr61l, gpr78b, gprc6a, gps1, gpx1a, gpx3, gpx4b, grapa, grem1a, gria3a, grid2ipb, grk1a, grk7b, grm1a, grpel1, grpel2, grsf1, grtp1a, grwd1, gsc, gsnb, gsr, gss, gsta.1, gstcd, gstt2, gtf2a1, gtf2e1, gtf2e2, gtf2f1, gtf2h1, gtf2h3, gtf3aa, gtf3c3, gtf3c5, gtf3c6, gtpbp1, gtpbp10, gtpbp3, gtpbp4, gtpbp6, guk1a (PMID 26011545)
- gys2, gzm3, gzm3.3, hadhaa, hadhab, hagh, harbi1, hars, has3, hax1, hbegfa, hbegfb, hccsa.1, hcls1, hdac7b, hdc, hdhd3, hebp2, hectd3, hecw2a, her11, her5, hexim1, hgs, hhatlb, hif1aa, higd1a, hint3, hist2h2l, hk1, hlx1, hmgb3a, hmgxb3, hmx1, hmx4, hnf1a, homeza, hoxa11b, hoxa9b, hprt1, hsd17b1, hsd17b2, hsdl2, hsh2d, hsp70.1, hsp70.3, hsp70l, hsp90aa1.1, hsp90aa1.2, hsp90ab1, hspa14, hspa4a, hspa4b, hspa8, hspa9, hspb6, hspd1, hspe1, hsph1, htr1ab, iars1, ice1, ice2, id3, idh3b, idh3g, ifit14, ifrd1, ifrd2, igbp1, igf1, igf2a, ighmbp2, il11a, il12bb, il12rb2, il17c, il17d, il22ra2, il2rgb, immp1l, imp4, impa1, impdh2, inaa, ing5a, ino80b, ints10, ints3, ints6, ints6l, intu, ipo4, ipo7, iqub, irak3, irf1a, irf8, irs2a, iscub, isg20, itln2, itpa, itpk1a, jmjd4, jmjd7, josd2, jph2, kank1b, kat14, kat5a, kat5b, kbtbd3, kbtbd4, kbtbd8, kcnb2a, kcnf1a, kcnj11l, kcnj3b, kcnj8, kcnk3b, kcnv2a, kctd12.1, kctd13, kctd6b, kctd7, kdm7aa, keap1a, kif5ba, kiz, klc4, klhdc10, klhl15, klhl17, klhl2, klhl21, klhl23, klhl35, klhl38a, knop1, kpna3, kpna7, krr1, krt1-c5, krt97, kti12, ktn1, kxd1, l1cama, l1camb (PMID 26011545)
- l2hgdh, lama4, lama5, lamp1b, laptm4b, larp4ab, larp7, lcmt1, lcmt2, lcp2a, ldb2b, ldb3a, ldlrb, leng9, leo1, lgalsla, lgi1b, lhx2b, lhx6a, lhx9, lias, lim2.4, lipt2, llph, lmo7b, lmod1b, loxl4, lpar2a, lrp13a, fbxl9, lrrc31, lrrc34, lrrc47, lrrc59, lrrc7, lrrc8aa, lsg1, lsm11, lsm14aa, lta, lta4h, ltv1, luc7l, luc7l3, lyrm1, lyrm5b, lyve1b, maea, maff, mafga, magi1a, mak16, malt2, man2b2, manbal, map1lc3a, map2k4a, map3k8, map7a, map7d2a, map7d2b, mapk12a, mapkap1, marcksl1a, mars1, mars2, marveld2b, mast1a, matn3a, matr3l1.2, mcamb, mcat, mcm6l, mcoln1a, mcts1, mdn1, mecr, med15, med18, med19b, med20, med21, med6, med7, megf10, meiob, metap1, metap2a, mettl1, mettl13, mettl14, mettl15, mettl25b, mettl27, mettl2a, mettl8, mfsd6a, mgmt, mgst1.1, mgst1.2, mgst3b, mhc2dbb, micall1b.2, mier3a, miga1, minpp1b, mipepa, dre-mir-451a, mir457b, mirlet7g-1, mknk1, mkrn1, mkrn2, mlip, mlnl, mlphb, mmaa, mmachc, mmp23bb, mnat1, mns1, mob1bb, mocs3, mon1bb, morn3, mos, meioc, mov10b.2, mphosph10, mphosph6, mphosph8, mpx, mrm1, mrm2, mrm3a, mrm3b, mrnip, mrpl10, mrpl12, mrpl13, mrpl16, mrpl19, mrpl20, mrpl24, mrpl27, mrpl28, mrpl32, mrpl35, mrpl36, mrpl37 (PMID 26011545)
- mrpl4, mrpl42, mrpl43, mrpl44, mrpl48, mrpl49, mrpl54, mrps11, mrps17, mrps25, mrps27, mrps31, mrps35, mrps6, mrps9, mrrf, mrto4, ms4a17a.16, msto1, msx1b, mterf3, mtfr1, mtg1, mtg2, mthfd1b, mthfr, mtif3, mtpap, mtrex, mtrf1l, mtrr, mttp, muc13b, mul1, mustn1a, mustn1b, mybbp1a, myg1, myh7bb, myh9a, myhb, mylipb, mylk5, myo10l1, myo15b, myo1eb, myo7bb, myoc, naa10, naa20, naa25, naa30, naa50, naca, nadk2, nadkb, naf1, nags, nanp, nap1l4a, ciao3, nars1, nat10, ncbp2, nucleolin, ncln, ncoa4, ndor1, ndst1a, ndufa2, ndufa3, ndufa7, ndufa8, ndufaf1, ndufaf2, ndufaf4, ndufaf6, ndufaf7, ndufb5, ndufb8, ndufv2, nectin4a, nefla, neflb, neu3.5, neu4, nexmifb, nfe2l1a, nfe2l2b, nfs1, ngdn, ngly1, ngrn, nherf4a, nhp2, nifk, nip7, nipa1, nkd3, nkd3l, nkx2-3, nkx3-2, nkx6-1, nle1, nmd3, nme5, nmt2, nnt2, nob1, noc2l, noc3l, noc4l, nocta, nol10, nol11, nol6, nol7, nol8, nolc1, nom1, nop16, nop2, nos1apb, nos2a, nos2b, notchl, nox1, noxo1a, npepl1, npffl, npm1a, nppc, nptxrb, nr1d4b, nr4a2b, nr4a3, nrap, nrarpb, nrd1a, nrde2, nrn1b, nsa2, nsd1b, nsfl1c, nsun2, nsun5, nt5c2a, ntmt1, nuak2, nubp1 (PMID 26011545)
- nubp2, nubpl, nudt13, nudt8, nup42, nup43, nup88, nupr1a, nvl, nxt2, nyx, oaz2a, oclnb, odc1, ogdhl, ogfod1, ogfod2, ognb, ola1, opn1lw1, or70a3, ormdl1, oser1, osgepl1, otogl, otud3, ovol1b, oxa1l, oxnad1, p2rx4a, p2rx5, pa2g4b, pabpc4, pacs1a, pah, pak1ip1, pals2a, paplnb, papola, papss2a, paqr3a, pars2, pax7b, pcmtd1, pcmtl, pcnp, pcp4l1, pcxb, pcyt1aa, pdcd11, pdcd2, pdcd7, pdcl, pde12, pde4ca, pde6a, pde6b, pdf, pdk3a, pdrg1, pdx1, pdzd11, pdzrn3a, pelo, penka, per2, pes1, pex12, pex2, pex26, pfas, pfdn2, pfkfb1, pfkfb3, pgam2, pglyrp5, pgpep1, phb1, phf20b, phf23a, phf6, pho, phyhipla, pigo, pigx, pik3ip1, pimr118, pimr129, pimr148, pimr150, pimr188, pimr190, pimr60, pimr62, pisd, pitpnaa, pitrm1, pkib, pkp1b, plaa, plcd4a, plek2, plekhd1, plekhg5a, plin2, plrdgb, plrg1, pls1, plscr3a, plvapb, pmela, pnisr, pnn, pnp6, poldip2, poli, polr1b, polr1c, polr1d, polr1e, polr1f, polr1g, polr1h, polr2c, polr2d, polr2eb, polr2f, polr2g, polr2i, polr2l, polr3b, polr3c, polr3e, polr3f, polr3gla, pop5, porcn, ppa1b, ppan, ppat, ppcs, ppid, ppig, ppih, ppm1ab, ppp1r10, ppp1r8a, ppp1r9a, ppp2r5b, pprc1 (PMID 26011545)
- pptc7b, prdm4, prdx1, prdx3, prelid3b, prep, prepl, prkag1, prkcda, prkcq, prkrip1, prmt1, prmt3, prmt5, prmt6, prmt7, prnpa, prob1, proca1, prodha, prpf3, prpf31, prpf38a, prpf4, prph2a, prps1a, prrg2, psip1b, psma3, psma4, psma6a, psma6b, psma8, psmb1, psmb2, psmb4, psmb6, psmb7, psmc1b, psmc2, psmd1, psmd11a, psmd12, psmd3, psmd4b, psmd5, psmd6, psmd8, psme3, psme4a, psmg1, ptcd2, ptges3b, ptges2, ptgs1, ptp4a1, ptp4a2a, ptpmt1, ptprz1a, ptrh2, ptrhd1, pum3, pus1, pus10, pus3, pus7, pus7l, pusl1, pxylp1, pygmb, qars1, qdpra, qrsl1, qtrt1, qtrt2, rab11al, rab1bb, rab34b, rab39bb, rab42a, rab5if, rack1, ralaa, rangap1b, rap1gds1, rapgefl1, rarres3l, rars1, rars2, rasip1, rb1cc1, rbbp6, rbbp9, rbfa, rbm19, rbm24b, rbm28, rbm48, rbmx2, rbp7b, rcc1, rchy1, rcl1, rdh10b, rdh12, rdh14b, recql5, reep1, rem1, rex1bd, rexo4, rfk, rftn1a, rgp1, rgs5b, rhbdd3, rhbdl1, rhebl1, rhof, ribc1, ric8a, ric8b, rilpl2, rin1a, riok1, riok2, riok3, riox1, riox2, rlbp1b, rltgr, rmdn3, rmnd1, rmp64, rnf11b, rnf144b, rnf175, rnf183, rnf20, rnf220a, rnf25, rnmt, robo2, rp2, rpain, rpap1, rpap2, rpf1, rpf2, rpl12 (PMID 26011545)
- rpl15, rpl22, rpl29, rpl35a, rpl36a, rpl38, rpl39, rpl7l1, rplp2b, rpp14, rpp21, rpp30, rpp38, rpp40, rpph1, rprmb, rps11, rps12, rps16, rps19bp1, rps21, rps29, rps6kal, rpusd1, rpusd2, rrad, rrm2b, rrp12, rrp15, rrp36, rrp8, rrp9, rrs1, rsl1d1, rsl24d1, rsrp1, rtca, rtn4ip1, rtraf, rundc3aa, ruvbl1, rwdd1, rxfp3.3a3, sacm1lb, sagb, samhd1a, samsn1a, samtor, sap18, sart1, sat1a.2, sat1b, satb1a, satb2, sbds, scaf4b, scai, scara5, scarf1, sclt1, scly, scn4bb, scxb, sde2, sdha, sdhaf1, sdhaf4, sec13, sec22c, sec23b, selenoj, selenol, selenom, selenoo1, selenoo2, selenos, selenot1b, selenot2, sema4gb, sema7a, senp3b, senp8, sepsecs, septin3, serpinb1l2, serpinf2b, sesn3, setd7, sf3a2, sf3b4, sf3b6, sftpba, sftpbb, sfxn4, sh2d4ba, sh3glb2a, shpk, shq1, siae, sirt1, sirt4, skap1, skor1b, slc10a2, slc11a2, slc12a8, slc12a9, slc13a5b, slc16a10, slc16a13, slc16a3b, slc16a6b, slc16a8, slc16a9a, slc17a5, slc17a7b, slc19a2, slc19a3b, slc1a1, slc1a4, slc1a8b, slc20a1a, slc22a13a, slc22a15, slc22a2, slc22a7b.1, slc23a2, slc24a2b, slc24a5, slc25a15a, slc25a15b, slc25a16, slc25a23b, slc25a25a, slc25a33, slc25a37, slc25a3b, slc25a46, slc26a5, slc30a9, slc31a2, slc33a1, slc35a1, slc35a4, slc35d1b, slc35e4, slc35h1, slc38a5a, slc38a7, slc38a8b (PMID 26011545)
- slc39a1, slc39a5, slc39a6, slc3a1, slc3a2a, slc43a3a, slc44a1b, slc4a1ap, slc51a, slc52a3-1, slc5a6b, slc5a8, slc5a9, slc6a18, slc6a4a, slc6a5, slc7a14a, slc7a3b, slc7a8b, slc7a9, slc8a2a, slc8a4b, slc9a3.1, slc9d1, slco5a1a, slu7, slx9, smad9, smcr8a, smcr8b, rexo2, smg8, smim29, smim8, smpdl3b, smu1a, smu1b, smyd1a, smyd2a, smyd2b, smyd5, snapc1b, snorc, snphb, snrnp200, snrnp27, snrnp40, snrnp70, snrpb, snrpd2, snu13b, snw1, snx10b, snx19a, snx20, socs4, sod2, sod3a, sostdc1a, sowahcb, sox19b, sox3, sox7, sp1, spag1a, spata20, spata6l, spdya, spock2, spout1, spp2, spra, sprn, spty2d1, spx, sqstm1, srfbp1, srp19, srp72, srp9, srpk1a, srpra, srprb, srrm1, srrm2, srrt, srsf10b, ssb, ssbp1, sstr2b, ssu72, st3gal1l, st6galnac1.1, stam, stambpb, stard14, stard7, stip1, stk3, stk38l, stmn4l, stoml1, stoml3a, stra6, strap, strip2, stx16, stx1b, styx, sult6b1, suox, supt5h, supt6h, supv3l1, surf6, svopl, swt1, sycp1, sycp3, syk, syngr3a, sys1, syt14a, syt3, szrd1, taf1a, taf1b, taf6l, taf7, taf9, tagapa, tagln3a, tars1, tars3, tas1r1, tat, tbc1d7, tbl3, fastkd4, tbx1, tbx16l, tbx5b, tbx6, tcea1, tcirg1a, tcn2, tcp1, tcp11l1, tdrd6a, tdrd9 (PMID 26011545)
- tdrkh, tek, telo2, tfb2m, tfpi2, tg, tgfb5, tgfbr2a, thada, thap3, thbs3b, thg1l, thoc1, thoc7, thop1, thumpd2, thumpd3, tial1, tigarb, timm10, timm10b, timm17a, timm23a, timm29, timm50, timm8a, tlr2, tlr4ba, tma16, tmcc1a, tmco1, tmed4, tmeff1a, tmem120aa, tmem145, tmem167b, tmem168b, tmem175, tmem176l.4, tmem187, tmem243a, tmem255a, tmem258, tmem267, tmem33, tmem44, tmem53, tmem54a, tmem69, tmem70, tmem79a, tmem9, tmod4, tmprss9, tmub1, tmx1, tmx2b, tmx3b, tnfrsf19, tnfrsf9a, tnfsf10l3, tnip2, tnnc1b, tnnc2.2, tnnt1, tnnt2d, tnnt3b, tnpo2a, tns2b, tob1b, toe1, tomm22, tomm34, tomm7, top3b, toporsa, tor3a, tox4a, tp63, tpd52l2a, tpgs2, tph1b, tph2, tpmt.1, tpmt.2, tpp2, tppp3, tprkb, trabd2b, traf4b, trafd1, trap1, treh, trim35-9, trim63b, trmt1, trmt11, trmt112, trmt2a, trmt5, trmt61a, trmu, trnau1apb, trub1, trub2, tsen15, tsen2, tsfm, tsn, tspan36, tspeara, tspo, tsr1, tsr3, ttc1, ttc14, ttc22, ttc5, ttc9c, tti1, ttl, ttll4, ttyh1, tuba2, tuba4l, tvp23b, twf2b, txlna, txna, txnl1, txnrd2.2, tyw3, tyw5, u2af1, uacaa, uba1, uba3, uba52, ube2d1a, ube2g1a, ube2g1b, ube2j2, ube2kb, ube3d, ubiad1, ubl7b, ubqln4, ubr3, ubtd1a, uchl1 (PMID 26011545)
- uck2a, ucp2, ufc1, ufd1l, ugl, ugt1b5, umps, unc45b, upf3a, upp1, uprt, uqcc3, uqcrb, uqcrh, urb2, uri1, uroc1, usb1, usf1, usp16, usp19, usp39, usp4, usp42, usp5, utp15, utp3, utp4, ucn1, uxt, vac14, vars1, vash1, vcp, vmo1a, vps72a, vps72b, vsx2, vwa7, wars2, wbp2nl, wdr12, wdr13, wdr24, wdr3, wdr36, wdr4, wdr43, wdr46, wdr55, wdr6, wdr74, wdr75, wdr89, wnk4b, wnt4b, wtap, xab2, xpc, xpnpep3, xpo1a, xrn1, yars1, yars2, ybey, ydjc, yju2, ylpm1, yme1l1a, ypel2a, ywhag2, zbtb2a, zbtb8b, zc2hc1a, zc3h13, zc3h15, zcchc10, zcchc17, zcchc9, zcrb1, zdhhc1, zdhhc16b, zdhhc17, zdhhc18a, zdhhc20a, zdhhc23b, zdhhc5b, zfand5a, zfand5b, zfr, zftraf1, zgpat, zic2b, zmat5, zmpste24, znf1003, znf1015, znf1041, znf1059, znf1161, znf1168, znf207a, znf277, znf280d, noazfp, znf414, znf532, znf592, znf593, znf598, znf622, znf654, znf740a, znf831, znf983, znfl2a, znhit2, znhit3, znhit6, znrd2, zp2.1, zp2.3, zp2.5, zp2.6, zp3a.1, zp3a.2, zp3b, zp3c, zpcx, zpr1, zranb2, zrsr2, zte38 (PMID 26011545)
